Ortholog: methylamine dehydrogenase light chain
KEGG ortholog K15228
Symbol: mauA
EC: 1.4.9.1

[Reactions catalysed]
  Methylamine + H2O + 2 Amicyanin <=> Formaldehyde + Ammonia + 2 Reduced amicyanin + 2 H+ (R00606)

[Pathways]
  Methane metabolism (map00680)
  Metabolic pathways (map01100)
  Microbial metabolism in diverse environments (map01120)

[Functional classification]
  Enzymes > 1. Oxidoreductases > 1.4  Acting on the CH-NH2 group of donors > 1.4.9  With a copper protein as acceptor > 1.4.9.1  methylamine dehydrogenase (amicyanin)

[Cross-references]
  GO: 0030058

[References]
  Chistoserdov AY et al. Cloning and sequencing of the structural gene for the small subunit of methylamine dehydrogenase from Methylobacterium extorquens AM1: evidence for two  tryptophan residues involved in the active center. Biochem Biophys Res Commun 172:211-6 (1990) PMID:2121141
